EC 1.14.11.77: alkyl sulfatase (BRENDA)
Synonyms: 2-oxoglutarate-dependent sulfate ester dioxygenase, alpha-ketoglutarate-dependent sulfate ester dioxygenase, AtsK, Rv3406, type II alkyl sulfatase

Mueller, I.; Kahnert, A.; Pape, T.; Sheldrick, G.M.; Meyer-Klaucke, W.; Dierks, T.; Kertesz, M.; Uson, I. Crystal structure of the alkylsulfatase AtsK insights into the catalytic mechanism of the Fe(II) alpha-ketoglutarate-dependent dioxygenase superfamily (2004), Biochemistry, 43, 3075-3088 .
Organisms: Pseudomonas putida
Protein: atsK (Q9WWU5)
Crystal structure: structure of AtsK in the apo form and in complexes with the cosubstrate 2-oxoglutarate, with 2-oxoglutarate and iron, and with 2-oxoglutarate, iron, and an alkyl sulfate ester. The overall fold of the enzyme is closely related to that of the taurine/2-oxoglutarate dioxygenase TauD and is similar to the fold observed for other members of the enzyme superfamily
Names used: alpha-ketoglutarate-dependent sulfate ester dioxygenase; AtsK

Kahnert, A.; Kertesz, M. Characterization of a sulfur-regulated oxygenative alkylsulfatase from Pseudomonas putida S-313 (2000), J. Biol. Chem., 275, 31661-31667 .
Organisms: Pseudomonas putida
Protein: atsK (Q9WWU5)
Substrates and products: 2-ethylhexyl sulfate + 2-oxoglutarate + O2 -> 2-ethylhexanal + succinate + CO2 + sulfate; decyl sulfate + 2-oxoglutarate + O2 -> decanal + succinate + CO2 + sulfate; dodecyl sulfate + 2-oxoglutarate + O2 -> dodecanal + succinate + CO2 + sulfate; heptyl sulfate + 2-oxoglutarate + O2 -> heptanal + succinate + CO2 + sulfate; hexyl sulfate + 2-oxoglutarate + O2 -> hexanal + succinate + CO2 + sulfate; 2-keto acids support desulfation at the following rates, relative to the rate obtained with 2-oxoglutarate: 2-oxo-valerate 87%, 2-oxo-adipate 81%, 2-oxo-octanoate 31%, 3-methyl-2-oxo-butyrate 25%, and oxaloacetate 15%. No desulfation is obtained with pyruvate; nonyl sulfate + 2-oxoglutarate + O2 -> nonanal + succinate + CO2 + sulfate; octyl sulfate + 2-oxoglutarate + O2 -> octanal + succinate + CO2 + sulfate
Metals and ions: Fe2+ (required, maximum acitivy at 0.1 mM); not activating: Ni2+, Co2+, Mn2+, Cu2+, Zn2+, Mg2+, and Ca2+
Activators (+): ascorbate (0.2 mM, 3fold increase in activity)
Inhibitors (-): EDTA (0.1 mM, complete loss of activity)
KM: 0.034 mM for Dodecyl sulfate (pH 7, 30°C); 0.04 mM for hexyl sulfate (pH 7, 30°C); 0.06 mM for nonyl sulfate (pH 7, 30°C); 0.066 mM for 2-ethylhexyl sulfate (pH 7, 30°C); 0.097 mM for decyl sulfate (pH 7, 30°C); 0.14 mM for 2-oxoglutarate (pH 7, 30°C); 0.271 mM for heptyl sulfate (pH 7, 30°C); 0.437 mM for octyl sulfate (pH 7, 30°C)
Function: metabolism (AtsK protein catalyzes the alpha-ketoglutarate-dependent cleavage of a range of alkyl sulfate esters, with chain lengths ranging from C4 to C12, requires oxygen and Fe2+ for activity and releases succinate, sulfate, and the corresponding aldehyde as products)
Subunits: tetramer (4 * 32000, SDS-PAGE)
pH optimum: 6.5-7.5
Cloning: expression in Escherichia coli
Purification: recombinant protein
Names used: alpha-ketoglutarate-dependent sulfate ester dioxygenase; AtsK

Sogi, K.M.; Gartner, Z.J.; Breidenbach, M.A.; Appel, M.J.; Schelle, M.W.; Bertozzi, C.R. Mycobacterium tuberculosis Rv3406 is a type II alkyl sulfatase capable of sulfate scavenging (2013), PLoS ONE, 8, e65080 .
Organisms: Mycobacterium tuberculosis, Mycobacterium tuberculosis H37Rv
Protein: Rv3406 (P9WKZ1) [Mycobacterium tuberculosis, Mycobacterium tuberculosis H37Rv]
Substrates and products: 2-ethylhexyl sulfate + 2-oxoglutarate + O2 -> 2-ethylhexanal + succinate + CO2 + sulfate [Mycobacterium tuberculosis, Mycobacterium tuberculosis H37Rv]; heptyl sulfate + 2-oxoglutarate + O2 -> heptanal + succinate + CO2 + sulfate [Mycobacterium tuberculosis, Mycobacterium tuberculosis H37Rv]; hexyl sulfate + 2-oxoglutarate + O2 -> hexanal + succinate + CO2 + sulfate [Mycobacterium tuberculosis, Mycobacterium tuberculosis H37Rv]; no substrate: taurine [Mycobacterium tuberculosis, Mycobacterium tuberculosis H37Rv]; pentyl sulfate + 2-oxoglutarate + O2 -> pentanal + succinate + CO2 + sulfate [Mycobacterium tuberculosis, Mycobacterium tuberculosis H37Rv]
Function: physiological function (an enzyme deletion mutant strain does not replicate in minimal media with 2-ethyl hexyl sulfate as the sole sulfur source, in contrast to wild type or the complemented strain) [Mycobacterium tuberculosis]
Crystal structure: structure of the apo Rv3406 sulfatase at 2.5 A. The active site residues of Rv3406 and isoform AtsK from Pseudomonas putida are essentially superimposable [Mycobacterium tuberculosis]
Names used: alpha-ketoglutarate-dependent sulfate ester dioxygenase [Mycobacterium tuberculosis]; Rv3406 [Mycobacterium tuberculosis]